Caption: Proteomics analysis on EBV-driven LCLs compared with CD40L-stimulated B cells shows an enrichment in the pathway “response to virus.” The circle highlights the antiviral protein cluster.
Paper: Sensing of latent EBV infection through exosomal transfer of 5′pppRNA. S. Rubina Baglio, et al. Proc Natl Acad Sci U S A. 2016 Feb 2;113(5):E587-E596. PMC4747727, F2
Pathway figure: Proteomics analysis on EBV-driven LCLs compared with CD40L-stimulated B cells shows an enrichment in the pathway “response to virus.” The circle highlights the antiviral protein cluster
